Automatic matches of the figure's words to Homo sapiens gene names (unchecked): DUSP2, STAT3, NPS, CD163, CD86, CD80

Caption: Nanomaterials modulating TAMs for the treatment of GC. (A) Nanomaterials modulating TAMs polarization for GC treatment. hsa_circ_0017,252 promotes DUSP2 and inhibits the activation of the STAT3 signaling pathway, thereby inhibiting M2-type TAM polarization in GC tissues. In addition, HAS-Au agent NPs inhibit TrxR, increase ROS content, activate the NF-κB signaling pathway, and promote M2-type TAM polarization to M1-type in GC tissues. TAMs, Tumor-associated macrophages; GC, Gastric cancer; DUSP2, Dual specificity phosphatase 2; STAT3, Signal transducer of activators of transcription 3; HAS-Au agent NPs, HAS-Au (III) thiosemicarbazone agent NP; TrxR, Thioredoxin reductase; ROS, Reactive oxygen species; NF-kB, Nuclear factor-kappaB
Paper: Nanomaterials modulate tumor-associated macrophages for the treatment of digestive system tumors☆. Hao Li, et al. Bioact Mater. 2024 Jun;36(NA). PMC10965438, F1
Pathway figure: Nanomaterials modulating TAMs for the treatment of GC
